Pathway: N-acetylneuraminate degradation
Organism: Danio rerio (Zebrafish) (Brachydanio rerio)

Class: Amino-sugar metabolism

Member: N-acetylglucosamine-6-phosphate deacetylase, gene amdhd2, UniProt Q6P0U0, EC 3.5.1.25
  N-acetyl-D-glucosamine 6-phosphate + H2O = D-glucosamine 6-phosphate + acetate [RHEA:22936]
  Cofactors: a divalent metal cation
  Evidence for the pathway: by similarity
Member: N-acetylneuraminate lyase, gene npl, UniProt Q6NYR8, EC 4.1.3.3
  aceneuramate = aldehydo-N-acetyl-D-mannosamine + pyruvate [RHEA:23296]
  Location: Cytoplasm
  Evidence for the pathway: by similarity
